A biochemical reaction

Equation
17alpha-Hydroxyprogesterone + [Reduced NADPH---hemoprotein reductase] + Oxygen <=> 11-Deoxycortisol + [Oxidized NADPH---hemoprotein reductase] + H2O

Compounds
  H2O (C00001, H2O)
  Oxygen (C00007, O2)
  17alpha-Hydroxyprogesterone (C01176, C21H30O3)
  [Reduced NADPH---hemoprotein reductase] (C03024)
  [Oxidized NADPH---hemoprotein reductase] (C03161)
  11-Deoxycortisol (C05488, C21H30O4)

Substrate-product pairs
  17alpha-Hydroxyprogesterone / 11-Deoxycortisol (RC00157)

Pathways
  Steroid hormone biosynthesis (map00140)
  Metabolic pathways (map01100)

Modules
  C21-Steroid hormone biosynthesis, progesterone => cortisol/cortisone (M00109)

The reaction described above: 17alpha-hydroxyprogesterone,NADPH-hemoprotein reductase:oxygen oxidoreductase (21-hydroxylating)
KEGG reaction R03326

Enzymes
  1.14.99.11 estradiol 6beta-monooxygenase (EC 1.14.14.16)

Orthologs
  steroid 21-monooxygenase (CYP21A, K00513): human CYP21A2

Cross-references
  RHEA: 50311
